An enzyme class
Reactions measured:
- ATP + Acetate <-> ADP + Acetyl phosphate
- ATP + CO2 + NH3 <-> ADP + Carbamoyl phosphate
- ATP + Carbamate <-> ADP + Carbamoyl phosphate
- dATP + Carbamate <-> Carbamoyl phosphate + dADP
- CDP + Carbamoyl phosphate <-> CTP + Carbamate
- UDP + Carbamoyl phosphate <-> UTP + Carbamate
- GDP + Carbamoyl phosphate <-> GTP + Carbamate

EC 2.7.2.2, carbamate kinase (SABIO-RK enzyme)
Other names: ATP:carbamate phosphotransferase; CKase; carbamoyl phosphokinase; carbamyl phosphokinase
Class: Transferases > Transferring phosphorous-containing groups > Phosphotransferases with a carboxyl group as acceptor